1,4-dioxane
Mus musculus, Comparative Toxicogenomics Database, MeSH C025223

1,4-dioxane results in increased expression of mRNA:
- Aaas, Aox1, Aox3, Atp8b5, Btg2, Ccng1, Ddias, Dglucy, Eda2r, Egr1, Ephx1, Fitm1, Gsta1, Gstm1, Gstm2, Gstm2-ps1, Gstm3, Gstp1, Gstp-ps, Hectd2os, Hes1, Id1, Mup20, Phlda3, Pim1, Serpina7, Slc17a8, Tgif1, Ugt2b35, Ugt2b5 (PMID 33693819)

1,4-dioxane results in decreased expression of mRNA:
- Atp6v0d2, AY036118, Cpq, Cyp2g1, Cyp3a16, Erbb4, Fras1, H2-Ab1, Hexb, Meg3, Naaladl2, Ncmap, Ppp1r10, Pygo1, Rcan2, Rgs1, Rps8-ps4, Rsrp1, Serpina1e, Sugct, Sult1c2, Sult3a1, Sult3a2, Tsc22d3, Ugt1a1 (PMID 33693819)

1,4-dioxane results in increased expression of protein:
- Ccnb1, Hells, Il1rl1, Mcm3, Phex, Prl2c3, Rad51ap1 (PMID 20025956)
- H2ax (PMID 33693819)
- Nherf1 (PMID 22434383)

Interactions in context:
- CYP2E1 protein affects the metabolism of 1,4-dioxane (PMID 39192018)
- [CYP2E1 protein affects the metabolism of 1,4-dioxane] which affects the abundance of beta-hydroxyethoxyacetic acid (PMID 39192018)
- CYP2E1 protein affects the susceptibility to 1,4-dioxane (PMID 39192018)

Effects on cell and tissue processes:
- 1,4-dioxane results in increased regulation of response to DNA damage stimulus, in Liver, Hepatocytes (PMID 33693819)
